ziprasidone
organism not stated, Comparative Toxicogenomics Database, MeSH C092292

Ziprasidone binds to protein:
- HTR1A, HTR1D, HTR2C (PMID 7562537)

Interactions in context:
- ziprasidone binds to and results in decreased activity of DRD2 protein (PMID 7562537)
- ziprasidone binds to and results in decreased activity of HTR2A protein (PMID 7562537)
